# APOA2, apolipoprotein A-II (Macaca mulatta)

Lipid-related gene in the LIPID MAPS Proteome Database (LMP013805). Gene ID 719946. UniProt F6SD23.

Alternate names: apolipoprotein A-II;
Map Location: chromosome:1
KEGG pathways: PPAR signaling pathway
GO function: cholesterol binding (IEA); cholesterol transporter activity (IEA); high-density lipoprotein particle binding (IEA); lipase inhibitor activity (IEA); phosphatidylcholine binding (IEA); phosphatidylcholine-sterol O-acyltransferase activator activity (IEA)
GO process: cholesterol efflux (IEA); cholesterol homeostasis (IEA); cholesterol metabolic process (IEA); diacylglycerol catabolic process (IEA); high-density lipoprotein particle assembly (IEA); high-density lipoprotein particle clearance (IEA); high-density lipoprotein particle remodeling (IEA); lipoprotein metabolic process (IEA); low-density lipoprotein particle remodeling (IEA); negative regulation of cholesterol import (IEA); negative regulation of cholesterol transporter activity (IEA); negative regulation of cytokine secretion involved in immune response (IEA); negative regulation of lipase activity (IEA); negative regulation of lipid catabolic process (IEA); negative regulation of very-low-density lipoprotein particle remodeling (IEA); peptidyl-methionine modification (IEA); phosphatidylcholine biosynthetic process (IEA); phospholipid catabolic process (IEA); phospholipid efflux (IEA); positive regulation of cholesterol esterification (IEA); positive regulation of interleukin-8 biosynthetic process (IEA); positive regulation of lipid catabolic process (IEA); protein folding (IEA); protein oxidation (IEA); regulation of intestinal cholesterol absorption (IEA); regulation of protein stability (IEA); response to glucose (IEA); reverse cholesterol transport (IEA); triglyceride-rich lipoprotein particle remodeling (IEA)
GO component: blood microparticle (IEA); chylomicron (IEA); extracellular vesicular exosome (IEA); spherical high-density lipoprotein particle (IEA); very-low-density lipoprotein particle (IEA)
Domains: Apolipoprotein A-II (ApoA-II)